Organism: Pseudomonas putida (strain ATCC 700007 / DSM 6899 / JCM 31910 / BCRC 17059 / LMG 24140 / F1)

Member: S-adenosylmethionine:tRNA ribosyltransferase-isomerase, gene queA (Pput_0862), UniProt A5VYR4, EC 2.4.99.17
  7-aminomethyl-7-carbaguanosine(34) in tRNA + S-adenosyl-L-methionine = epoxyqueuosine(34) in tRNA + adenine + L-methionine + 2 H(+) [RHEA:32155]
  Location: Cytoplasm
  Evidence for the pathway: by sequence model
Member: NADPH-dependent 7-cyano-7-deazaguanine reductase, gene queF (Pput_3582), UniProt A5W6E6, EC 1.7.1.13
  7-aminomethyl-7-carbaguanine + 2 NADP(+) = 7-cyano-7-carbaguanine + 2 NADPH + 3 H(+) [RHEA:13409]
  Location: Cytoplasm
  Evidence for the pathway: by sequence model

Pathway: tRNA-queuosine biosynthesis (trna modification) in Pseudomonas putida (strain ATCC 700007 / DSM 6899 / JCM 31910 / BCRC 17059 / LMG 24140 / F1).
